# APOBEC3F (apolipoprotein B mRNA editing enzyme catalytic subunit 3F)

Organism: Homo sapiens
Source: PhosphoSitePlus regulatory sites

Modified sites with a known effect (1):
- S216 phosphorylation: KAYGRNEsWLCFTME | domain NAD2 | function: enzymatic activity, inhibited | other binding: DNA (disrupted) | PMID 28825755

Protein type: EC 3.5.4.-; Hydrolase; RNA processing
UniProt: Q8IUX4
